CCN4 (WNT1 inducible signaling pathway protein 1)
Signalling relations curated in SPIKE. Organism: Homo sapiens.

Interacts with: UGT1A1 (IP) [PMID 17353931]; UGGT1 (Y2H) [PMID 17145710, 17353931]